MNXR166128: 5,10-methylenetetrahydromethanopterin reductase

Reaction: oxidized coenzyme F420-(gamma-L-Glu)(n) + 5-methyl-5,6,7,8-tetrahydromethanopterin = reduced coenzyme F420-(gamma-L-Glu)(n) + 5,10-methylenetetrahydromethanopterin
Not balanced or not checked.
Compounds:
- oxidized coenzyme F420-(gamma-L-Glu)(n) (MNXM1088840; rheaP:12939)
- 5-methyl-5,6,7,8-tetrahydromethanopterin (MNXM1103787; chebi:58116), C31H44N6O16P, charge -3, SMILES C[C@@H]1NC2=C(C(=O)NC(N)=N2)N(C)[C@H]1[C@@H](C)NC1=CC=C(C[C@H](O)[C@H](O)[C@H](O)CO[C@H]2O[C@H](COP(=O)([O-])O[C@@H](CCC(=O)[O-])C(=O)[O-])[C@@H](O)[C@H]2O)C=C1
- reduced coenzyme F420-(gamma-L-Glu)(n) (MNXM1088898; rheaP:14378)
- 5,10-methylenetetrahydromethanopterin (MNXM1103747; chebi:57818), C31H42N6O16P, charge -3, SMILES C[C@@H]1NC2=C(C(=O)NC(N)=N2)N2CN(C3=CC=C(C[C@H](O)[C@H](O)[C@H](O)CO[C@H]4O[C@H](COP(=O)([O-])O[C@@H](CCC(=O)[O-])C(=O)[O-])[C@@H](O)[C@H]4O)C=C3)[C@H](C)[C@@H]12
EC numbers: 1.5.98.2 (5,10-methylenetetrahydromethanopterin reductase)

The same reaction in each source database:
- Rhea 21144: 5-methyl-5,6,7,8-tetrahydromethanopterin + oxidized coenzyme F420-(gamma-L-Glu)(n) + H(+) = 5,10-methylenetetrahydromethanopterin + reduced coenzyme F420-(gamma-L-Glu)(n)
